TAX1BP1: pathway-derived functional interactions
Reactome functional interaction network. Organism: Homo sapiens.

TAX1BP1 acts on [catalysis, same complex, shared input] BIRC2, BIRC3, RIPK1, TNF, TNFRSF1A, TRADD, TRAF2.
TAX1BP1 acts on [catalysis] TRAF1.
TAX1BP1 is functionally linked, without direction, to [same complex, shared input] IKBKE, TBK1.
TAX1BP1 is functionally linked, without direction, to [same complex] TNFAIP3.